Possible Homo sapiens genes, matched automatically to the figure's text: ADRB2, STON1, LIF, HBEGF, LDLR, ALOX15B, TUBA1B, TUBA1C, CYP4F3, TUBA4A, TUBA1A, TUBB4B, RND1, NRP1, IL6, PRKACB, S100A7, SLPI, CSF2, TLR2, BCL3, GPSM2, CXCL3, TNC, CXCL2, PTGS2, C3, PRSS3, CSF3, CCL20, CXCL16, TCN1, NFKBIA, PRSS23, IRAK2, HCAR3, CSTB, CXCL6, ANXA1, CXCL1, CFB, CDA, CTSH, ICAM1, MAP3K8, BCL2A1, TIMP3, POU2F2, IER3, CD86, CXCL5, TYMP, P2RY6, BID, PTAFR, SAA1, ADAM8, PLAU, TNFRSF10A, BLNK, ITGA5, SERPINB8, RHOF, PLAUR, VAV3, SERPINB2, EPHA2, RHOV, EPHA4, PLAT, NCF2, G0S2, PARP12, LY6D, HELZ2, IFNGR1, STAT5A, CD109, B4GALT1, PARP9, PPARGC1A, STAT1, SOCS3, VNN1, PROS1, PDGFB, UBE2L6, IFIT3, FOXO1, DTX3L, FLNB, SAMHD1, BST2, MX2, SPARC, ETS1, IL6R, SMAD3, ITGB3, XAF1, IFITM1, CTDSPL, IFIT1, OAS2, IFI44, INHBA, IRF9, OAS1, OTUB2, IFITM3, MX1, KRT6B, KRT23, OAS3, IRF7, TRAF3, GBP6, IKBKE, LTB, KRT4, KRT15, KRT17, GBP5, TNFSF14, BIRC3, SPRR2A, TGM1, TNFAIP3, SPRR2E, TNIP1, KRT24, KRT75, SPRR2D, IVL

Caption: Protein interaction network for SARS-CoV-2 infection- The protein-protein interaction network extracted for genes differentially regulated (DEGs) in CoV-2 dataset (see Methods) is shown here. Clustering identified nine functional modules for further analysis. The modules functionally corresponded with i. Response to interferon, ii. Cytokine-mediated & NFkB signaling iii. Complement & coagulation iv. JAK-STAT signaling v. Cell proliferation vi. Gap junction pathway vii. Cytokeratins viii. Keratinocyte differentiation and ix. Angiogenesis. Red node labels indicate upregulated genes and blue node labels indicates downregulated genes. Diamond node shapes indicate DEGs identified only within CoV-2 while circle indicate DEGs identified in more than one upper respiratory tract infection.
Paper: Plasmin Cascade Mediates Thrombotic Events in SARS-CoV-2 Infection via Complement and Platelet-Activating Systems. , et al. IEEE Open J Eng Med Biol. 2020;1:220-227. PMC8527892, F2
Pathway figure: Plasmin Cascade Mediates Thrombotic Events in SARS-CoV-2 Infection via Complement and Platelet-Activating Systems
